# C-X-C chemokine receptor type 1

Organism: Homo sapiens
Source: CORUM
Cell line: HEK293T cells
Purification: coimmunoprecipitation; fluorescent resonance energy transfer
Reference: PMID 19890050

The chemokine receptors CXCR1 and CXCR2 form homo- and heterodimers. Receptor expression and ligand activation were found to regulate the balance between these complexes, adapting the response to changes in the milieu. CXCL8, a ligand for both receptors, alters heterodimeric complexes, whereas it stabilizes homodimers and promotes receptor internalization (PMID: 19890050).

Subunits (1):
- CXCR1 (C-X-C motif chemokine receptor 1): C-X-C chemokine receptor type 1; 2 copies

Synonyms: CXCR1 homodimer
Functions: G protein-coupled receptor signaling pathway; chemokine-mediated signaling pathway
